Receptor: grnd
Organism: Drosophila melanogaster
Protein name: Tumor necrosis factor receptor superfamily member grnd

Ligands in cell-cell communication lists:
1. egr (Tumor necrosis factor family member eiger): listed by FlyPhoneDB, FlyPhoneDB2; TNF alpha signaling pathway; high rank; annotation
2. BthD (Selenoprotein BthD): listed by FlyPhoneDB2; other; low rank; prediction
3. CG1299: listed by FlyPhoneDB2; other; low rank; prediction
4. Ilp7 (Insulin-like peptide 7): listed by FlyPhoneDB2; other; low rank; prediction
5. antr: listed by FlyPhoneDB2; other; low rank; prediction
6. myo: listed by FlyPhoneDB2; other; low rank; prediction
7. obst-E (Protein obstructor-E): listed by FlyPhoneDB2; other; low rank; prediction